Retinaldehyde
Drosophila melanogaster, Comparative Toxicogenomics Database, MeSH D012172

Interactions in context:
- NINAB protein results in increased chemical synthesis of Retinaldehyde (PMID 17452532)
